EC 1.4.1.B2: L-erythro-3,5-diaminohexanoate dehydrogenase (NADP+) (BRENDA)
Reaction: L-erythro-3,5-diaminohexanoate + H2O + NADP+ = (S)-5-Amino-3-oxohexanoate + NH3 + NADPH + H+
Class: Oxidoreductases > Acting on the CH-NH2 group of donors > With NAD+ or NADP+ as acceptor
Synonyms: Kdd

Baker, J.J.; van der Drift, C. Purification and properties of L-erythro-3,5-diaminohexanoate dehydrogenase from Clostridium sticklandii (1974), Biochemistry, 13, 292-299.
Organisms: Acetoanaerobium sticklandii
Natural substrates and products: L-erythro-3,5-diaminohexanoate + H2O + NAD+ -> 5-amino-3-oxohexanoate + NH3 + NADH + H+ (either NAD+ or NADP+ serve as coenzyme. Double-reciprocal plots of activity versus pyridine nucleotide concentration are biphasic. The Km values for NADP+ are lower but a higher Vmax is observed with NAD+); L-erythro-3,5-diaminohexanoate + H2O + NADP+ -> 5-amino-3-oxohexanoate + NH3 + NADPH + H+ (either NAD+ or NADP+ serve as coenzyme. Double-reciprocal plots of activity versus pyridine nucleotide concentration are biphasic. The Km values for NADP+ are lower but a higher Vmax is observed with NAD+)
Substrates and products: L-erythro-3,5-diaminohexanoate + H2O + acetylpyridine-NAD+ -> 5-amino-3-oxohexanoate + NH3 + acetylpyridine-NADH + H+; L-erythro-3,5-diaminohexanoate + H2O + deamino-NAD+ -> 5-amino-3-oxohexanoate + NH3 + deamino-NADH + H+; L-erythro-3,5-diaminohexanoate + H2O + NAD+ -> 5-amino-3-oxohexanoate + NH3 + NADH + H+ (Vmax/Km for NADP+ is 10-16fold higher, depending on KM-value); L-erythro-3,5-diaminohexanoate + H2O + NADP+ -> 5-amino-3-oxohexanoate + NH3 + NADPH + H+ (Vmax/Km for NADP+ is 10-16fold higher, depending on KM-value)
Cofactors: acetylpyridine-NAD+; deamino-NAD+; NAD+ (Vmax/Km for NADP+ is 10-16fold higher, depending on KM-value); NADP+ (Vmax/Km for NADP+ is 10-16fold higher, depending on KM-value)
Metals and ions: Ca2+ (5 mM, 2.3fold activation at pH 8.9, inhibition at pH 7.8); Co2+ (5 mM, 1.5fold activation at pH 8.9, inhibition at pH 7.8); Mn2+ (at pH 8.9 Mn2+ gives the highest increase in activity (232% at 0.5 mM). Concentrations of 0.01, 0.05, 0.1, 0.75, and 1.0 mM increase the enzyme activity by 110, 156, 188, 258, and 263%, respectively. The activity is maximal at 0.75 mM Mn2+); Zn2+ (5 mM, 1.6fold activation at pH 8.9, inhibition at pH 7.8)
Inhibitors (-): 2,4-Diaminopentanoate; 2,5-Diaminohexanoate; 5-amino-3-oxohexanoate (competitive inhibition); ADP (about half as effective as ATP); AMP (32% as effective as ATP); arsenate (addition of any of the neutral salts causes a parabolic inhibition. A direct comparison of arsenate and chloride ion shows that arsenate is not as inhibitory even though it has a higher ionic strength. Arsenate interacts with the enzyme differently from chloride and bromide. Sulfate, which is a large ion like arsenate, is as inhibitory as chloride (at equivalent ionic strength) with NAD+ as coenzyme, but it is much less effective than chloride with NADP+ as coenzyme); ATP (competitive with respect to L-erythro-3,5-diaminohexanoate and NAD+); Br- (addition of any of the neutral salts causes a parabolic inhibition. A direct comparison of arsenate and chloride ion shows that arsenate is not as inhibitory even though it has a higher ionic strength. Arsenate interacts with the enzyme differently from chloride and bromide. Sulfate, which is a large ion like arsenate, is as inhibitory as chloride (at equivalent ionic strength) with NAD+ as coenzyme, but it is much less effective than chloride with NADP+ as coenzyme); Ca2+ (0.5 mM, 22% inhibition at pH 7.8, cofactor NADP+, activation at pH 8.9); Cl- (addition of any of the neutral salts causes a parabolic inhibition. A direct comparison of arsenate and chloride ion shows that arsenate is not as inhibitory even though it has a higher ionic strength. Arsenate interacts with the enzyme differently from chloride and bromide. Sulfate, which is a large ion like arsenate, is as inhibitory as chloride (at equivalent ionic strength) with NAD+ as coenzyme, but it is much less effective than chloride with NADP+ as coenzyme); Co2+ (0.5 mM, 71% inhibition at pH 7.8, cofactor NADP+, activation at pH 8.9); CTP (about half as effective as ATP); Cu2+ (0.5 mM, 35% inhibition at pH 7.8, 30% inhibition at pH 8.9, cofactor NADP+); D-erythro-3,5-diaminohexanoate; D-Lysine; DL-beta-aminobutyrate; Fe2+ (0.5 mM, 36% inhibition at pH 7.8, 9% inhibition at pH 8.9, cofactor NADP+); Fe3+ (0.5 mM, 8% inhibition at pH 8.9, no effect on activity at pH 7.8); GTP (inhibits as effectively as ATP); L-beta-Lysine; L-lysine; L-ornithine; Mg2+ (0.5 mM, 63% inhibition at pH 7.8, cofactor NADP+, activation at pH 8.9); Mn2+ (0.5 mM, 52% inhibition at pH 7.8, cofactor NADP+, activation at pH 8.9); the lactams of DL-erythro-3,5-diaminohexanoate and DL-threo-3,5-diaminohexanoatae and 2-methylpyrrolidone-5-carboxylic acid have no effect on activity. Acetate (10 mM), butyrate (10 mM), acetyl phosphate (2 mM), or acetyl-CoA (0.62 mM) have no effect on enzyme activity; NADH (competitive inhibition); NADPH (competitive inhibition); NH4+ (10 mM NH4Cl and higher, inhibits the reaction, probably due to the effect of chloride on the activity); SO42- (addition of any of the neutral salts causes a parabolic inhibition. A direct comparison of arsenate and chloride ion shows that arsenate is not as inhibitory even though it has a higher ionic strength. Arsenate interacts with the enzyme differently from chloride and bromide. Sulfate, which is a large ion like arsenate, is as inhibitory as chloride (at equivalent ionic strength) with NAD+ as coenzyme, but it is much less effective than chloride with NADP+ as coenzyme); UTP (16% as effective as ATP); Zn2+ (0.5 mM, 49% inhibition at pH 7.8, cofactor NADP+, activation at pH 8.9)
Ki: 0.0005 mM for NADPH (pH 7.4); 0.0195 mM for NADH (pH 7.4); 0.1 mM for D-erythro-3,5-diaminohexanoate (pH 7.4); 0.19 mM for 2,5-Diaminohexanoate (pH 7.4); 0.52 mM for 2,4-Diaminopentanoate (pH 7.4); 1 mM for ATP (pH 7.4, with DL-erythro-3,5-diaminohexanoate as variable substrate); 2.5 mM for L-lysine (pH 7.4); 2.5 mM for L-beta-Lysine (pH 7.4); 4.5 mM for ATP (pH 7.4, with NAD+ as variable substrate); 5.4 mM for L-ornithine (pH 7.4); 11.3 mM for D-Lysine (pH 7.4); 73.4 mM for DL-beta-aminobutyrate (pH 7.4)
KM: 0.03 mM for NADP+ (arsenate buffer, pH 7.4, two apparent Km values (0.03 mM and 0.07 mM) are determined for NADP+ because the Lineweaver-Burk plot is biphasic); 0.07 mM for NADP+ (arsenate buffer, pH 7.4, two apparent Km values (0.03 mM and 0.07 mM) are determined for NADP+ because the Lineweaver-Burk plot is biphasic); 0.07 mM for NADP+ (arsenate buffer, pH 9.1, two apparent Km values (0.07 mM and 0.27 mM) are determined for NADP+ because the Lineweaver-Burk plot is biphasic); 0.08 mM for L-erythro-3,5-diaminohexanoate (pH 7.4, in presence of 0.4 mM NADP+); 0.16 mM for L-erythro-3,5-diaminohexanoate (pH 7.4, in presence of 0.4 mM NAD+); 0.27 mM for NADP+ (arsenate buffer, pH 9.1, two apparent Km values (0.07 mM and 0.27 mM) are determined for NADP+ because the Lineweaver-Burk plot is biphasic); 0.48 mM for NAD+ (arsenate buffer, pH 7.4); 0.67 mM for NAD+ (arsenate buffer, pH 9.1); 3.3 mM for acetylpyridine-NAD+ (pH 8.8); 22 mM for deamino-NAD+ (pH 8.8)
Specific activity: 15.9 µmol/min/mg
Subunits: dimer (2 * 39300, SDS-PAGE)
Molecular weight: 39300 Da (2 * 39300, SDS-PAGE); 82000 Da (gel filtration)
pH optimum: 8.7-9 (activity with NAD+ or NADP+)
pH range: 7.3-9.5 (pH 7.3: about 45% of maximal activity, pH 9.5: about 80% of maximal activity, cofactor: NAD+); 7.8-10.2 (pH 7.8: about 55% of maximal activity, pH 10.2: about 55% of maximal activity, cofactor: NADP+)
Temperature optimum: 24-40 °C (activity with NAD+, the activity of the enzyme increases up to 24°C, is relatively constant until 40°C and then decreases); 52 °C (activity with NADP+ increases up to 52°C and then rapidly falls off, probably due to heat inactivation of the protein)
Temperature range: 25-59 °C (25°C: about 40% of maximal activity, 50°C: about 70% of maximal activity, cofactor: NAD+)
pH stability: 5-10.5 (25°C, 30 min, no loss of activity)
Thermal stability: 40 °C (30 min, no loss of activity); 50 °C (t1/2: 56 min, inactivation follows first-order kinetics); 55 °C (t1/2: 32 min, inactivation follows first-order kinetics. In the presence of both NAD+ and 3,5-diaminohexanoate, the enzyme is effectively stabilized against heat inactivation at 55°C. NAD+ alone accelerates heat inactivation); 59 °C (t1/2: 4 min, inactivation follows first-order kinetics)
Storage: -20°C, 1 month, no loss of activity in crude enzyme extract; 23°C, 1 day, no loss of activity in crude enzyme extract; 4°C, 1 week, no loss of activity in crude enzyme extract

Kreimeyer, A.; Perret, A.; Lechaplais, C.; Vallenet, D.; Medigue, C.; Salanoubat, M.; Weissenbach, J. Identification of the last unknown genes in the fermentation pathway of lysine (2007), J. Biol. Chem., 282, 7191-7197 .
Organisms: unidentified
Protein: kdd (A1X0G6) (wastewater metagenomic collection)
Natural substrates and products: L-erythro-3,5-diaminohexanoate + H2O + NADP+ -> (S)-5-amino-3-oxohexanoate + NH3 + NADPH + H+
Substrates and products: L-erythro-3,5-diaminohexanoate + H2O + NAD+ -> 5-amino-3-oxohexanoate + NH3 + NADH + H+
Cofactors: NAD+ (Vmax/Km for NADP+ is 223fold higher than Vmax/Km for NAD+); NADP+ (Vmax/Km for NADP+ is 223fold higher than Vmax/Km for NAD+)
Inhibitors (-): NADPH (the enzyme is 65% inhibited by the addition of 0.1 mM NADPH)
KM: 0.0593 mM for NADP+ (in the presence of 0.75 mM L-erythro-3,5-diaminohexanoate); 0.1978 mM for L-erythro-3,5-diaminohexanoate (in the presence of 1 mM NADP+); 3.2 mM for L-erythro-3,5-diaminohexanoate (in the presence of 30 mM NAD+); 16.5 mM for NAD+ (in the presence of 15 mM L-erythro-3,5-diaminohexanoate)
Subunits: dimer (2 * 40000, SDS-PAGE); dimer (2 * 39102, calculated from sequence)
Molecular weight: 39102 Da (2 * 39102, calculated from sequence); 40000 Da (2 * 40000, SDS-PAGE)
Cloning: expressed in Escherichia coli BL21 DE3 cells
Purification: recombinant enzyme, HisTrap FF column chromatography, MonoQ column chromatograhy, and Superdex 200 gel filtration
Names used: Kdd

Zhang, D.; Chen, X.; Zhang, R.; Yao, P.; Wu, Q.; Zhu, D. Development of beta-amino acid dehydrogenase for the synthesis of beta-amino acids via reductive amination of beta-keto acids (2015), ACS Catal., 5, 2220-2224 .
Organisms: Candidatus Cloacimonas acidaminovorans
Natural substrates and products: L-erythro-3,5-diaminohexanoate + H2O + NADP+ -> (S)-5-amino-3-oxohexanoate + NH3 + NADPH + H+
Substrates and products: the enzyme barely shows any activity towards (S)-beta-aminobutyric acid, beta-alanine, (R)-beta-homoserine, (R)-beta-homomethionine, (S)-beta-homoglutamine, (R)-beta-phenylalanine, and (S)-beta-homolysine
Cofactors: NADP+
Variants: E310G (the mutant exhibits activity towards (S)-beta-aminobutyric acid, beta-alanine, (R)-beta-homoserine, (R)-beta-homomethionine, (S)-beta-homoglutamine, (R)-beta-phenylalanine, and (S)-beta-homolysine); E310G/A314Y (the mutant exhibits activity towards (S)-beta-aminobutyric acid, beta-alanine, (R)-beta-homoserine, (R)-beta-homomethionine, (S)-beta-homoglutamine, (R)-beta-phenylalanine, and (S)-beta-homolysine); E310S (the mutant exhibits activity towards (S)-beta-aminobutyric acid, beta-alanine, (R)-beta-homoserine, (R)-beta-homomethionine, (S)-beta-homoglutamine, (R)-beta-phenylalanine, and (S)-beta-homolysine); E310S/A314N (the mutant exhibits activity towards (S)-beta-aminobutyric acid, beta-alanine, (R)-beta-homoserine, (R)-beta-homomethionine, (S)-beta-homoglutamine, (R)-beta-phenylalanine, and (S)-beta-homolysine)
Cloning: expressed in Escherichia coli BL21(DE3) cells
Names used: 3,5-DAHDH

Liu, N.; Wu, L.; Feng, J.; Sheng, X.; Li, J.; Chen, X.; Li, J.; Liu, W.; Zhou, J.; Wu, Q.; Zhu, D. Crystal structures and catalytic mechanism of L-erythro-3,5-diaminohexanoate dehydrogenase and rational engineering for asymmetric synthesis of beta-amino acids (2021), Angew. Chem. Int. Ed. Engl., 60, 10203-10210 .
Organisms: Candidatus Cloacimonas acidaminovorans, Candidatus Cloacimonas acidaminovorans Evry
Protein: kdd (B0VJ11) [Candidatus Cloacimonas acidaminovorans, Candidatus Cloacimonas acidaminovorans Evry]
Substrates and products: (R)-beta-homomethionine + H2O + NADP+ -> ? + NH3 + NADPH + H+ [Candidatus Cloacimonas acidaminovorans, Candidatus Cloacimonas acidaminovorans Evry]; L-erythro-3,5-diaminohexanoate + H2O + NADP+ -> (S)-5-amino-3-oxohexanoate + NH3 + NADPH + H+ [Candidatus Cloacimonas acidaminovorans, Candidatus Cloacimonas acidaminovorans Evry]
Function: metabolism (in the proposed mechanism, the catalytic cycle starts with the hydride transfer from C3 of L-erythro-3,5-diaminohexanoate to C4 of NADP+ with a barrier of 18.8 kcal/mol. The generated iminium intermediate (Int1) is 1.8 kcal/mol lower than the ternary complex E:DAH. In the next hydration step, both the deprotonated C5-amino group of L-erythro-3,5-diaminohexanoate and D177 can be the catalytic base to activate the water molecule that attacks the electrophilic carbon of Int1. The barrier is 8.3 kcal/mol or 12.4 kcal/mol relative to Int1 for the pathways with C5-amino group or D177, respectively. For the former pathway, after the formation of hydrated intermediate (Int2), a proton transfer takes place from the protonated C5-amino group to D177 via the newly formed hydroxyl group with a barrier of 10.7 kcal/mol relative to Int1, arriving at the same intermediate (Int3) as the latter pathway. Then, a proton transfer from D177 to C3-amino group results in intermediate Int4 with -0.1 kcal/mol energy, in which the protonated amino group can be significantly stabilized by the carboxylate groups of D49 and D177. Finally, the products are formed by the C-N bond cleavage, concurrently with intramolecular proton transfer from the C3-hydroxyl group to the C5-amine) [Candidatus Cloacimonas acidaminovorans]
Variants: A179S/E310G/G323S/H328N (mutant exhibited an about 200 times enhanced activity towards substrate (R)-beta-homomethionine compared to mutant E310G and increased activities with (S)-beta-homolysine, (S)-beta-aminobutyric acid, (R)-beta-phenylalanine, (S)-beta-homophenylalanine) [Candidatus Cloacimonas acidaminovorans]; D177A (0.15% of wild-type activity towards L-erythro-3,5-diaminohexanoate) [Candidatus Cloacimonas acidaminovorans]; D177E (7% of wild-type activity towards L-erythro-3,5-diaminohexanoate) [Candidatus Cloacimonas acidaminovorans]; D177H (0.1% of wild-type activity towards L-erythro-3,5-diaminohexanoate) [Candidatus Cloacimonas acidaminovorans]; D177K (almost complete loss of activity towards L-erythro-3,5-diaminohexanoate) [Candidatus Cloacimonas acidaminovorans]; D177N (0.15% of wild-type activity towards L-erythro-3,5-diaminohexanoate) [Candidatus Cloacimonas acidaminovorans]; D177R (0.5% of wild-type activity towards L-erythro-3,5-diaminohexanoate) [Candidatus Cloacimonas acidaminovorans]; D49A (loss of activity towards L-erythro-3,5-diaminohexanoate) [Candidatus Cloacimonas acidaminovorans]; D49E (0.1% of wild-type activity towards L-erythro-3,5-diaminohexanoate) [Candidatus Cloacimonas acidaminovorans]; D49N (less than 0.1% of wild-type activity towards L-erythro-3,5-diaminohexanoate) [Candidatus Cloacimonas acidaminovorans]; E310G (mutant shows improved activity towards substrate (R)-beta-homomethionine) [Candidatus Cloacimonas acidaminovorans]; E310G/A314Y (mutation E310G destroys the hydrogen bond interaction with the amide group of NADPH observed in the wild-type structure. Mutant shows improved activity towards substrate (R)-beta-homomethionine) [Candidatus Cloacimonas acidaminovorans]; E310G/G323S (mutant shows improved activity towards substrate (R)-beta-homomethionine) [Candidatus Cloacimonas acidaminovorans]; H328A (71% of wild-type activity towards L-erythro-3,5-diaminohexanoate) [Candidatus Cloacimonas acidaminovorans]; S125A (less than 0.1% of wild-type activity towards L-erythro-3,5-diaminohexanoate) [Candidatus Cloacimonas acidaminovorans]; S125T (6.5% of wild-type activity towards L-erythro-3,5-diaminohexanoate) [Candidatus Cloacimonas acidaminovorans]; S50A (85% of wild-type activity towards L-erythro-3,5-diaminohexanoate) [Candidatus Cloacimonas acidaminovorans]; S50T (0.8% of wild-type activity towards L-erythro-3,5-diaminohexanoate) [Candidatus Cloacimonas acidaminovorans]
pH optimum: 11 [Candidatus Cloacimonas acidaminovorans]
pH range: 9 (oxidative deamination activity increases rapidly under alkaline conditions from pH 9.0 on) [Candidatus Cloacimonas acidaminovorans]
Crystal structure: structures of 3,5-DAHDH in apo form, complexed with cofactor NADPH, and of variant E310G/A314Y in complex with NADPH. The overall monomeric structure of 3,5-DAHDH is composed of an N-terminal catalytic domain (Domain I) and a C-terminal cofactor-binding domain (Domain II) separating by a deep cleft [Candidatus Cloacimonas acidaminovorans]